Curated chemical-gene interactions, Comparative Toxicogenomics Database
Organism: Homo sapiens

Interactions in context:
- [Resveratrol binds to SLC2A1 protein] which results in decreased transport of the compound (PMID 23615963)

Effects on cell and tissue processes:
- [aristolochic acid I affects cellular metabolic process] which results in increased abundance of the compound, in Kidney, Cell Line (PMID 33212167)

Compound: Hexoses (MeSH D006601)
